Kinase: ENPP3 (ectonucleotide pyrophosphatase/phosphodiesterase 3)
Organism: Homo sapiens
Source: PhosphoSitePlus kinase-substrate dataset
Notation: residue and position, then seven residues on each side, with modifiable residues in lower case

Substrates (1):
- ENPP3 (ectonucleotide pyrophosphatase/phosphodiesterase 3): T205 RAMYPTKtFPNHYTI in Phosphodiest (in vitro)
